CCNF (Homo sapiens): relations recorded in PhosphoSitePlus

CCNF has its phosphorylation controlled by AKT1 [PMID 28954236, 29021214]; CSNK2A1 [PMID 29021214].